TF
Organism: Homo sapiens
Protein name: Serotransferrin

Receptors in cell-cell communication lists:
1. TFRC (Transferrin receptor protein 1): listed by Baccin 2019 (via LIANA), CellPhoneDB v5, CellTalkDB, Cellinker (via LIANA), ConnectomeDB2025, HPMR (via LIANA), LIANA consensus, LRdb, NicheNet v1, NicheNet v2, OmniPath ligrecextra, Ramilowski 2015, connectomeDB2020, iTALK; Signaling by Transferrin; ligand-receptor; secreted ligand; literature supported; stimulation; PMID 16354665, 6270680, 12210842, 6268632, 15056661, 21788477, 29302006, 11027676, 29950717, 20404192, 14691533, 9546397, 16271884, 14980223, 17145710
2. TFR2 (Transferrin receptor protein 2): listed by Baccin 2019 (via LIANA), CellPhoneDB v5, CellTalkDB, Cellinker (via LIANA), ConnectomeDB2025, LIANA consensus, LRdb, NicheNet v2, OmniPath ligrecextra, Ramilowski 2015, connectomeDB2020, iTALK; Signaling by Transferrin; ligand-receptor; secreted ligand; literature supported; PMID 11027676
3. LDLR (Low-density lipoprotein receptor): listed by CellTalkDB, LIANA consensus, LRdb, NicheNet v1, OmniPath ligrecextra; predicted; PMID 32196115
4. LRP2 (Low-density lipoprotein receptor-related protein 2): listed by CellTalkDB, LIANA consensus, LRdb, NicheNet v1, OmniPath ligrecextra; predicted; PMID 32196115
5. ADRB2 (Beta-2 adrenergic receptor): listed by CellTalkDB, LIANA consensus, LRdb, OmniPath ligrecextra; PMID 32196115
6. GPR162 (Probable G protein-coupled receptor 162): listed by LRdb, OmniPath ligrecextra, Ramilowski 2015, iTALK; putative
7. HFE (Hereditary hemochromatosis protein): listed by CellTalkDB, LIANA consensus; PMID 15056661
8. AVPR2 (Vasopressin V2 receptor): listed by NicheNet v1; predicted
9. CD4 (T-cell surface glycoprotein CD4): listed by NicheNet v1; predicted
10. EGFR (Epidermal growth factor receptor): listed by NicheNet v1; predicted
11. FZD4 (Frizzled-4): listed by NicheNet v1; predicted
12. IGF2R (Cation-independent mannose-6-phosphate receptor): listed by NicheNet v1; predicted
13. IL7R (Interleukin-7 receptor subunit alpha): listed by NicheNet v1; predicted
14. SDC1 (Syndecan-1): listed by NicheNet v1; predicted
15. SDC2 (Syndecan-2): listed by NicheNet v1; predicted